acetylhydrazine
Mus musculus, Comparative Toxicogenomics Database, MeSH C014949

Acetylhydrazine results in decreased expression of mRNA:
- Anln, Ap1s3, Art5, Atp2a1, Ccl22, Cd28, Cd79b, Celf1, Cldn8, Cma1, Cmtm2a, Col11a1, Dll1, Dlx5, Efnb3, Fgf14, Fgl2, FS(1)H, Gimap7, Grip1, Hemgn, Hoxb6, Ighg1, Itk, Jam3, Kcnn4, Kif22, Kif4, Lck, Lepr, Lrrn1, Ltc4s, Map6, Mapk10, Mcm9, Mgp, Mip, Mybph, Myc, Nedd8, Odf1, Odf2, Pdcd11, Pea15a, Phf6, Pik3cg, Plaat1, Polg, Scn3a, Sema5a, Slc6a20a, Spock3, Sptbn1, Stxbp1, Tnik, Trip13, Ube2j2, Usp15, Vav2, Vps54, Zfp334, Zfp91, Zic4 (PMID 15282401)

Acetylhydrazine results in increased expression of mRNA:
- Cyp51, Krit1, Lgals1, Mt1, Mvd, Pcsk9, Pilra (PMID 15282401)
